XMP biosynthesis via salvage pathway in Streptococcus pyogenes serotype M12 (strain MGAS2096)

Class: Purine metabolism

Sub-pathway: XMP from xanthine
Step 1 of 1: Xanthine phosphoribosyltransferase, gene xpt (MGAS2096_Spy0932), UniProt Q1JBS4, EC 2.4.2.22
  XMP + diphosphate = xanthine + 5-phospho-alpha-D-ribose 1-diphosphate [RHEA:10800]
  Location: Cytoplasm
  Function: Converts the preformed base xanthine, a product of nucleic acid breakdown, to xanthosine 5'-monophosphate (XMP), so it can be reused for RNA or DNA synthesis.
  Evidence for the pathway: by sequence model
